dec-9-ynoyl-[ACP] (cpd43094) in ModelSEED biochemistry

Formed in:
- 2 O2 + 4 H+ + Decanoyl-ACP + 4 reduced [2Fe-2S]-[ferredoxin] <=> 4 H2O + 4 oxidized [2Fe-2S]-[ferredoxin] + dec-9-ynoyl-[ACP] (rxn55952)
- O2 + 2 H+ + 2 reduced [2Fe-2S]-[ferredoxin] + dec-9-enoyl-[ACP] <=> 2 H2O + 2 oxidized [2Fe-2S]-[ferredoxin] + dec-9-ynoyl-[ACP] (rxn55956)